Drug: Tegoprazan (INN)
KEGG drug D12246

[Properties]
* Formula: C20H19F2N3O3
* Exact mass: 387.1394
* Mol weight: 387.38

[Efficacy]
* Anti-ulcerative, Proton pump inhibitor

[Targets]
* ATP4

[Pathways of the targets]
* Collecting duct acid secretion (hsa04966)
* Gastric acid secretion (hsa04971)

[Class]
* Gastrointestinal agent
* DG01975  Agents for peptic ulcer
* DG01646  Proton pump inhibitor (PPI)

[Classification]
* Anatomical Therapeutic Chemical (ATC) classification > A ALIMENTARY TRACT AND METABOLISM > A02 DRUGS FOR ACID RELATED DISORDERS > A02B DRUGS FOR PEPTIC ULCER AND GASTRO-OESOPHAGEAL REFLUX DISEASE (GORD) > A02BC Proton pump inhibitors > A02BC09 Tegoprazan
* Drug groups > Gastrointestinal agent > DG01975  Agents for peptic ulcer > DG01646  Proton pump inhibitor (PPI)
* Target-based classification of drugs > Enzymes > Hydrolases (EC3) > ATPase > ATP4

[Comment]
* ATC code: A02BC09

[Cross-references]
* CAS: 942195-55-3
* PubChem: 497620659
* PDB-CCD: 8BN[PDBj]
